Heme A biosynthesis in Rickettsia canadensis (strain McKiel)

Class: Porphyrin-containing compound metabolism

Sub-pathway: heme A from heme O
Step 1 of 1: Heme A synthase, gene ctaA (A1E_01480), UniProt A8EY08, EC 1.17.99.9
  Fe(II)-heme o + 2 A + H2O => Fe(II)-heme a + 2 AH2 [RHEA:63388]
  Cofactors: heme b
  Location: Cell membrane; Multi-pass membrane protein
  Evidence for the pathway: by sequence model
